Dabigatran
Rattus norvegicus, Comparative Toxicogenomics Database, MeSH D000069604

Interactions in context:
- Dabigatran inhibits the reaction [Rotenone results in decreased expression of GDNF mRNA] (PMID 28585189)
- Dabigatran inhibits the reaction [Rotenone results in decreased expression of NR4A2 mRNA] (PMID 28585189)
- Dabigatran inhibits the reaction [Rotenone results in decreased expression of RCOR2 mRNA] (PMID 28585189)
- Dabigatran inhibits the reaction [Rotenone results in decreased expression of RET protein] (PMID 28585189)
- Dabigatran inhibits the reaction [Rotenone results in decreased expression of SLC18A2 mRNA] (PMID 28585189)
- Dabigatran inhibits the reaction [Rotenone results in increased expression of SNCA mRNA] (PMID 28585189)
- Dabigatran inhibits the reaction [Rotenone results in decreased expression of TH mRNA] (PMID 28585189)
- Dabigatran inhibits the reaction [Rotenone results in increased expression of TNF mRNA] (PMID 28585189)

Effects on cell and tissue processes:
- Dabigatran inhibits the reaction [[Rotenone affects dopamine metabolic process] which results in decreased abundance of Dopamine], in Corpus Striatum (PMID 28585189)
- Dabigatran inhibits the reaction [Rotenone results in decreased locomotion involved in locomotory behavior] (PMID 28585189)
- Dabigatran inhibits the reaction [Rotenone results in increased neuron death], in Substantia Nigra, Dopaminergic Neurons (PMID 28585189)
